# N-methyltransferase
KEGG ortholog K21215
Symbol: ncsC5
EC: 2.1.1.-

Reactions catalysed
* NDP-2-amino-2,6-dideoxy-D-galactose <=> NDP-2-methylamino-2,6-dideoxy-D-galactose (R11434)

Pathways
* Biosynthesis of enediyne antibiotics (map01059)
* Biosynthesis of secondary metabolites (map01110)

Functional classification
* KEGG Orthology (KO) > Brite Hierarchies > Protein families: metabolism > Polyketide biosynthesis proteins
* Polyketide biosynthesis proteins > Polyketide tailoring proteins > Methylase

References
* Liu W et al. The neocarzinostatin biosynthetic gene cluster from Streptomyces carzinostaticus ATCC 15944 involving two iterative type I polyketide synthases. Chem Biol 12:293-302 (2005) doi:10.1016/j.chembiol.2004.12.013
